This schematic illustrates the central role of Cer accumulation in linking lipotoxicity to diabetic pathogenesis
Sphingolipids in human disease: organ-specific pathologies, chain-length-dependent effects, and translational implications. Lili Kong, et al. J Transl Med. 2026;24(NA). PMC13085703, F5

This schematic illustrates the central role of Cer accumulation in linking lipotoxicity to diabetic pathogenesis. In ​pancreatic β-cells​ (left), elevated palmitic acid upregulates CerS6, leading to Cer-induced endoplasmic reticulum stress, peroxisome dysfunction, and ultimately β-cell apoptosis. In ​target organs​ (right), Cer impairs insulin signaling through multiple pathways: (1) In ​skeletal/cardiac muscle​ and ​adipose tissue, Cer activates PP2A, which dephosphorylates/inhibits AKT, blocking GLUT4 translocation and glucose uptake. (2) In ​adipose tissue, Cer promotes chronic inflammation via NF-κB and inhibits PPARγ, exacerbating lipotoxicity. (3) In the ​liver, Cer enhances gluconeogenesis by activating FoxO1 and impairs insulin receptor substrate (IRS) signaling. Cer synergizes with other lipid metabolites (e.g., DAG, FFA) to amplify oxidative stress, inflammatory responses, and mitochondrial dysfunction, establishing a vicious cycle of insulin resistance and metabolic dysregulation across tissues

Text mining of the figure suggests these Homo sapiens genes: CERS6, TLR4, EIF2A, IRS1
